FMT modulates gut-lung axis crosstalk via microbial remodeling and metabolic re-programming to alleviate pulmonary diseases (by Figdraw)
Targeting the gut-lung axis in COPD: from microbial metabolites to fecal microbiota transplantation. Zaixin Yu, et al. Front Microbiol. 2026 Apr 01;17(NA). PMC13079329, F2

FMT modulates gut-lung axis crosstalk via microbial remodeling and metabolic re-programming to alleviate pulmonary diseases (by Figdraw). (FMT reshapes the intestinal microbial landscape by enriching beneficial bacterial genera and depleting harmful taxa, thereby initiating a cascade of metabolic reprogramming and immunomodulatory effects that converge on the gut-lung axis. Key mechanistic pathways include: short-chain fatty acid (SCFA) metabolism, bile acid (BA) homeostasis, tryptophan (Trp) metabolic reprogramming, and gut-lung axis signaling)

Text mining of the figure suggests these Homo sapiens genes: BAS, DDC, MADCAM1
